FGF19 (Homo sapiens): relations recorded in Comparative Toxicogenomics Database
This database curates links between chemicals and genes. Its gene-to-gene pairs are inferred by rule, often only because both genes are linked to the same chemical, so the cited papers may not show a direct effect.

FGF19 catalyses a step that follows the step catalysed by ABCA1 [PMID 20372816, 30996006]; ABCG1 [PMID 20372816, 30996006]; APOA1 [PMID 12531903, 20056921, 30996006]; CYP27A1 [PMID 12117727, 12531903, 30996006]; NPC1 [PMID 16174794, 30996006].
FGF19 catalyses a step that precedes the step catalysed by ABCB11 [PMID 15696852, 15826951, 15841457, 21056966, 22268002]; CES1 [PMID 8049197, 11015575, 12773168, 30996006]; CYP11A1 [PMID 10888668, 11226075, 16054388, 16199348, 19900470, 30996006]; CYP27A1 [PMID 8078928, 8443234, 8496670, 9215552, 9660774, 11408283 and 8 more]; CYP3A4 [PMID 30996006]; CYP46A1 [PMID 14640697, 19286353, 30996006]; CYP7A1 [PMID 1175606, 7925343, 11013305, 12700418, 15696852, 30996006]; FGFR4 [PMID 15750181, 30996006]; LCAT [PMID 4847537, 30996006]; SLC10A1 [PMID 15841457, 22268002]; SLCO1B1 [PMID 15841457, 22268002]; SLCO1B3 [PMID 15841457, 22268002]; TMEM97 [PMID 18070364, 30996006].
FGF19 changes the state of CASP3 [PMID 28275691, 30996006, 35385781]; CLEC4E [PMID 26296894, 30996006]; IL6 [PMID 21127259, 22268002, 31195089]; NR1H4; NR1I3 [PMID 16051528, 30996006]; PPARA [PMID 11779144, 30996006]; PTK2 [PMID 21127259, 22268002, 30996006, 35385781]; RXRA [PMID 11779144, 30996006]; SREBF1 [PMID 27324795, 30996006]; SREBF2 [PMID 27324795, 30996006]; VDR [PMID 16051528, 30996006].
FGF19 controls expression of ABCG5; ABCG8; CYP17A1; PON1; SCARB1.
FGF19 has its expression controlled by NOG [PMID 27188386]; NR1H4 [PMID 22561792]; NR1I2 [PMID 17696253]; SULT2A1 [PMID 22561792]; UGT1A3 [PMID 22561792].
FGF19 is affected by Arsenic [PMID 24675094]; Augmentin [PMID 34767876]; BKM120 [PMID 36139627]; Dasatinib [PMID 30996006]; GW 4064 [PMID 16269825, 22961653]; N-methyl-4-phenylpyridinium [PMID 24810058]; aflatoxin B1 [PMID 27153756]; all-trans-retinoic acid [PMID 21274875]; anthra[1,9-cd]pyrazol-6(2H)-one [PMID 16269825]; benzo[a]pyrene [PMID 27901495]; bis(2-ethylhexyl) phthalate [PMID 31163220]; bisphenol A [PMID 27271280]; chenodeoxycholic acid [PMID 16269825, 17696253, 25055961, 27174168]; cholic acid [PMID 25055961]; clavulanic acid [PMID 34767876]; deoxycholic acid [PMID 22268002, 25055961]; dorsomorphin [PMID 27188386]; entinostat [PMID 26272509, 27188386]; heparin [PMID 10525310]; lithocholic acid [PMID 17696253, 25055961]; methotrexate [PMID 17400583]; niclosamide [PMID 36318118]; obeticholic acid [PMID 27939613]; panobinostat [PMID 26272509, 27188386]; rifampicin [PMID 17696253].
FGF19 is affected by ritonavir [PMID 26626330]; rotenone [PMID 29955902]; sodium arsenite [PMID 25879800, 34032870]; sotorasib [PMID 36139627]; trametinib [PMID 36139627]; ursodeoxycholic acid [PMID 21274875, 25055961]; valproic acid [PMID 25979313].
FGF19 is in a complex with FGFR4 [PMID 15689573, 17627937]; NR1H4; UGT1A3.